Candidate Homo sapiens genes, from OCR of the figure and alias matching: CASP9, CASP7, CASP5, CASP8, CASP4, CASP6, POLD1, CASP2, CASP3, SLK, MAP3K5, CASP12, CASP1, CASP14, PLK1, MAPK11, MAPK14, MAPK12, MAPK13, CASP10

Caption: Figure 3. SLK signaling in apoptosis and cell cycle. (Left) As cells go through the cell cycle, SLK can act upstream of Plk1 and Cdc2 to allow progression through G2/M. Phosphorylation of Plk1 may be a direct event whereas the effect on Cdc2 remains to be tested. (Right) During apoptosis, active SLK can stimulate the p38 pathway through ASK1. This results in cytochrome C release and caspase 8 and 9 activation. Whether this occurs through direct phosphorylation, remains to be elucidated. For clarity, the apoptotic cascade is shown in the G1 phase but the insult could be received at any point.
Paper: Ste20-like kinase SLK, at the crossroads. Khalid N. Al-Zahrani, et al. Cell Adh Migr. 2013 Jan 1;7(1):1-10. PMC3544772, F3
Pathway figure: SLK signaling in apoptosis and cell cycle
